Organism: Escherichia coli (strain 55989 / EAEC)

Sub-pathway: CMP-3-deoxy-D-manno-octulosonate from 3-deoxy-D-manno-octulosonate and CTP
Step 1 of 1: 3-deoxy-manno-octulosonate cytidylyltransferase, gene kdsB (EC55989_0963), UniProt B7LE16, EC 2.7.7.38
  3-deoxy-alpha-D-manno-oct-2-ulosonate + CTP = CMP-3-deoxy-beta-D-manno-octulosonate + diphosphate [RHEA:23448]
  Location: Cytoplasm
  Function: Activates KDO (a required 8-carbon sugar) for incorporation into bacterial lipopolysaccharide in Gram-negative bacteria.
  Evidence for the pathway: by sequence model

Pathway: CMP-3-deoxy-D-manno-octulosonate biosynthesis (nucleotide-sugar biosynthesis) in Escherichia coli (strain 55989 / EAEC).
